Doxazosin
Drosophila melanogaster, Comparative Toxicogenomics Database, MeSH D017292

Effects on cell and tissue processes:
- Doxazosin results in increased homologous recombination, in Wings, Animal (PMID 22015851)
